MCC (Homo sapiens): relations recorded in PhosphoSitePlus

MCC has its phosphorylation controlled by ATR [PMID 20393185, 21779472, 23312004, 24719451, 25850435, 27251275]; PRKDC [PMID 20393185, 21779472, 23312004, 24719451, 25850435, 27251275].